A compound

[Properties]
* Formula: C13H10Cl2
* Exact mass: 236.016
* Mol weight: 237.1245

This compound is 1-Chloro-2-(chlorophenylmethyl)benzene.
KEGG compound C14611

[Cross-references]
* CAS: 56961-47-8
* PubChem: 17395611
* ChEBI: 34072
* NIKKAJI: J267.152B
